Lats1 (large tumor suppressor kinase 1)
Rattus norvegicus, PhosphoSitePlus regulatory sites

Protein type: EC 2.7.11.1; KINASE; Kinase, protein; Protein kinase, AGC; Protein kinase, Ser/Thr (non-receptor); Tumor suppressor
UniProt: F1M2K4

Modified sites with a known effect (1):
- T1079 phosphorylation: EHAFYEFtFRRFFDD | function: phosphorylation | PMID 33568044
